Organism: Oryza sativa

Steps in order:

1. trans-trans farnesyl diphosphate>5-epi-aristolochene+diphosphate
Trans, trans-farnesyl diphosphate is converted to 5-epi-aristolochene by enzymatic activity of aristolochene synthase.
Equation: FAPP -> 5-epi-aristolochene + PPi
Compartment: cytosol
Catalyst: terpene synthase (LOC_OS03G31430.1) (Os03g0428200), aristolochene synthase activity (EC 4.2.3.9)
Where:
  FAPP = 2-trans,6-trans-farnesyl diphosphate(3-)
Followed by: step 4, step 2

2. 5-epi-aristolochene+O2+NADPH->3-deoxy-capsidiol+H2O+NADP+
Equation: 5-epi-aristolochene + O2 + 2 NADPH + 2 H+ -> 3-deoxy-capsidiol + 2 NADP+ + H2O
Compartment: cytosol
Followed by: step 3

3. 3-deoxy-capsidiol+O2+NADPH->capsidiol+H2O+NADP+
Equation: 3-deoxy-capsidiol + O2 + 2 NADPH + 2 H+ -> capsidiol + H2O + 2 NADP+
Compartment: cytosol

4. 5-epi-aristolochene+O2+NADPH->1-deoxy-capsidiol+H2O+NADP+
Equation: 5-epi-aristolochene + O2 + 2 NADPH + 2 H+ -> 1-deoxy-capsidiol + H2O + 2 NADP+
Compartment: cytosol
Followed by: step 5

5. 1-deoxy-capsidiol+O2+NADPH->capsidiol+H2O+NADP+
Equation: 1-deoxy-capsidiol + O2 + 2 NADPH + 2 H+ -> capsidiol + H2O + 2 NADP+
Compartment: cytosol

Genes (1): Os03g0428200

These steps make up the pathway: Capsidiol biosynthesis
Plant Reactome R-OSA-1119499; GO: phytoalexin biosynthetic process (GO:0052315)

Part of: Secondary metabolism

capsidiol biosynthesis
Developed by Gramene.org